Tetrahydrofolate biosynthesis in Corynebacterium glutamicum (Brevibacterium saccharolyticum)

Class: Cofactor biosynthesis

Sub-pathway: 7,8-dihydrofolate from 2-amino-4-hydroxy-6-hydroxymethyl-7,8-dihydropteridine diphosphate and 4-aminobenzoate
Step 1 of 2: Dihydropteroate synthase type-1, gene sulI, UniProt P0C004, EC 2.5.1.15
  (7,8-dihydropterin-6-yl)methyl diphosphate + 4-aminobenzoate = 7,8-dihydropteroate + diphosphate [RHEA:19949]
  Cofactors: Mg(2+)
